Organism: Homo sapiens
Source: miRTarBase
Content: experimentally tested microRNA to target interactions; genes are those of the organism named

Weak evidence from HITS-CLIP, PMID 19536157 (4):
CELF1 HP1BP3 LSG1 C1orf52

Weak evidence from HITS-CLIP, PMID 21572407 (1):
- GRIK3 (glutamate ionotropic receptor kainate type subunit 3)

Weak evidence from HITS-CLIP, PMID 23313552 (9):
- AIFM2 (AIF family member 2, ferroptosis suppressor)
- ALDH1A3 (aldehyde dehydrogenase 1 family member A3)
- ATP1B3 (ATPase Na+/K+ transporting subunit beta 3)
- COX6B1 (cytochrome c oxidase subunit 6B1)
- EDEM3 (ER degradation enhancing alpha-mannosidase like protein 3)
- MMGT1 (membrane magnesium transporter 1)
- NUP210 (nucleoporin 210)
- RBM28 (RNA binding motif protein 28)
- WAC (WW domain containing adaptor with coiled-coil)

Weak evidence from HITS-CLIP, PMID 23824327 (13):
ANKRD45, CACUL1, DYNLL2, GATA6, IP6K1, IPO9, KIAA1549L, MAPK14, RAB3IP, RDH11, SNX9, WNT2B, ZNF621

Weak evidence from HITS-CLIP, PMID 24906430 (1):
TBX4

Weak evidence from HITS-CLIP, PMID 27418678 (1):
MAPKAPK2

Weak evidence from PAR-CLIP, HITS-CLIP, PMID 21572407 (1):
- COXFA4L3 (cytochrome c oxidase associated subunit FA4L3)

Weak evidence from PAR-CLIP, PMID 20371350 (5):
SLC30A7, ZNF781, TGOLN2, KBTBD2, SRSF2

Weak evidence from PAR-CLIP, PMID 21572407 (12):
- CDK6 (cyclin dependent kinase 6)
- EPHA7 (EPH receptor A7)
- GPR180 (G protein-coupled receptor 180)
- H2AZ1 (H2A.Z variant histone 1)
- PGAM4 (phosphoglycerate mutase family member 4)
- PPP1R14C (protein phosphatase 1 regulatory inhibitor subunit 14C)
- PYURF (PIGY upstream open reading frame)
- SOBP (sine oculis binding protein homolog)
- SRPRA (SRP receptor subunit alpha)
- STAMBP (STAM binding protein)
- SUMO1 (small ubiquitin like modifier 1)
- TNRC6B (trinucleotide repeat containing adaptor 6B)

Weak evidence from PAR-CLIP, PMID 22012620 (7):
- ARL9 (ARF like GTPase 9)
- DHX33 (DEAH-box helicase 33)
- DPY19L3 (dpy-19 like C-mannosyltransferase 3)
- ESYT2 (extended synaptotagmin 2)
- PHC1 (polyhomeotic homolog 1)
- RIC8A (RIC8 guanine nucleotide exchange factor A)
- ZNF793 (zinc finger protein 793)

Weak evidence from PAR-CLIP, PMID 22100165 (3):
TBCEL, NPHP3, RHEBP1

Weak evidence from PAR-CLIP, PMID 22291592 (1):
- PAQR3 (progestin and adipoQ receptor family member 3)

Weak evidence from PAR-CLIP, PMID 23446348 (6):
CDK2 FRS2 NFIB OGT STMN1 TMOD3

Weak evidence from PAR-CLIP, PMID 23592263 (7):
- PPP1R11 (protein phosphatase 1 regulatory inhibitor subunit 11)
- BCL2L2-PABPN1 (BCL2L2-PABPN1 readthrough)
- UBN2 (ubinuclein 2)
- WDR82P1 (WD repeat domain 82 pseudogene 1)
- ZNF609 (zinc finger protein 609)
- PPP1R15B (protein phosphatase 1 regulatory subunit 15B)
- PABPN1 (poly(A) binding protein nuclear 1)

Weak evidence from PAR-CLIP, PMID 24398324 (3):
- CPEB2 (cytoplasmic polyadenylation element binding protein 2)
- ESR1 (estrogen receptor 1)
- USP53 (ubiquitin specific peptidase 53)

Weak evidence from PAR-CLIP, PMID 26701625 (5):
- BAK1 (BCL2 antagonist/killer 1)
- HDGF (heparin binding growth factor)
- IRF2BPL (interferon regulatory factor 2 binding protein like)
- MEX3D (mex-3 RNA binding family member D)
- UHMK1 (U2AF homology motif kinase 1)

Weak evidence from PAR-CLIP, PMID 27292025 (1):
SRRM4

microRNA: hsa-miR-6757-3p
